A KEGG ortholog group

## Pathways
  Chemical carcinogenesis - reactive oxygen species (map05208)

## Functional classification
  Enzymes > 2. Transferases > 2.1  Transferring one-carbon groups > 2.1.1  Methyltransferases > 2.1.1.137  this ortholog

The ortholog described above: arsenite methyltransferase
KEGG ortholog K07755
Symbol: AS3MT
EC: 2.1.1.137

## Genes in model organisms
  Homo sapiens (human): AS3MT
  Mus musculus (house mouse): As3mt
  Rattus norvegicus (rat): As3mt
  Danio rerio (zebrafish): as3mt, zgc:153372

## Cross-references
  GO: 0030791

## References
  Lin S et al. A novel S-adenosyl-L-methionine:arsenic(III) methyltransferase from rat liver cytosol. J Biol Chem 277:10795-803 (2002) doi:10.1074/jbc.M110246200
